Tetrachlorvinphos
Mus musculus, Comparative Toxicogenomics Database, MeSH D013751

Interactions in context:
- Tetrachlorvinphos binds to and results in increased activity of NR1I2 protein (PMID 21115097, 33049310)
- Tetrachlorvinphos binds to and results in increased activity of PPARG protein (PMID 33049310)
